KARS1 (Homo sapiens): relations recorded in PhosphoSitePlus

KARS1 has its phosphorylation controlled by MAPK14 [PMID 22751010, 30188867]; MAPK3 [PMID 5338216, 5572099, 10567402, 14975237, 18644867, 19524539 and 5 more].